# Desipramine
KEGG compound C06943

[Properties]
* Formula: C18H22N2
* Exact mass: 266.1783
* Mol weight: 266.38

[Classification]
* Prodrugs [br08324.html]

[Comment]
* Same as: D07791

[Cross-references]
* CAS: 50-47-5
* PubChem: 9158
* ChEBI: 47781
* PDB-CCD: DSM[PDBj]
* NIKKAJI: J8.596K
